Reaction: Bifonazole + CYP124 <-> Enzyme-ligand complex (SABIO-RK)

Mycobacterium tuberculosis: methyl-branched lipid omega-hydroxylase (EC 1.14.15.14), cyp124 (P9WPP3). Source: Biochemical and structural characterization of CYP124: a methyl-branched lipid omega-hydroxylase from Mycobacterium tuberculosis (PMID 19933331).
  - CYP124 + Bifonazole => Enzyme-ligand complex